# TAPT1
Organism: Homo sapiens
Identifier: Q6NXT6
Protein name: Transmembrane anterior posterior transformation protein 1 homolog

Regulation collected from pathway and interaction resources:
1. FOXP3 (Forkhead box protein P3) regulates transcription of TAPT1 [HTRIdb; PMID 20554955]

Intercellular roles and location: intracellular, receptor, transmembrane